MNXR166781: (3R)-hydroxyacyl-CoA dehydrogenase

Reaction: NADH + a 3-oxoacyl-CoA = a (3R)-3-hydroxyacyl-CoA + NAD(+)
Not balanced or not checked.
Compounds:
- NADH (MNXM10; chebi:57945), C21H27N7O14P2, charge -2, SMILES NC(=O)C1=CN([C@@H]2O[C@H](COP(=O)([O-])OP(=O)([O-])OC[C@H]3O[C@@H](N4C=NC5=C4N=CN=C5N)[C@H](O)[C@@H]3O)[C@@H](O)[C@H]2O)C=CC1
- a 3-oxoacyl-CoA (MNXM728004; chebi:90726), C24H33N7O18P3S*, charge -4, SMILES [*]C(=O)CC(=O)SCCNC(=O)CCNC(=O)[C@H](O)C(C)(C)COP(=O)([O-])OP(=O)([O-])OC[C@H]1O[C@@H](N2C=NC3=C2N=CN=C3N)[C@H](O)[C@@H]1OP(=O)([O-])[O-]
- a (3R)-3-hydroxyacyl-CoA (MNXM731619; chebi:57319), C24H35N7O18P3S*, charge -4, SMILES [*][C@@H](O)CC(=O)SCCNC(=O)CCNC(=O)[C@H](O)C(C)(C)COP(=O)([O-])OP(=O)([O-])OC[C@H]1O[C@@H](N2C=NC3=C2N=CN=C3N)[C@H](O)[C@@H]1OP(=O)([O-])[O-]
- NAD(+) (MNXM8; chebi:57540), C21H26N7O14P2, charge -1, SMILES NC(=O)C1=CC=C[N+]([C@@H]2O[C@H](COP(=O)([O-])OP(=O)([O-])OC[C@H]3O[C@@H](N4C=NC5=C4N=CN=C5N)[C@H](O)[C@@H]3O)[C@@H](O)[C@H]2O)=C1
EC numbers: 1.1.1.n12 ((3R)-hydroxyacyl-CoA dehydrogenase)

The same reaction in each source database:
- Rhea 32711: a (3R)-3-hydroxyacyl-CoA + NAD(+) = a 3-oxoacyl-CoA + NADH + H(+)
